an ultra-long-chain fatty acid (cpd44878) in ModelSEED biochemistry

formula C27H52O2R, charge -1; SMILES *CCCCCCCCCCCCCCCCCCCCCCCCCCC(=O)[O-]

MetaCyc Ultra-long-chain-fatty-acids

Formed in:
- H2O + an ultra-long-chain fatty acyl-CoA <=> CoA + H+ + an ultra-long-chain fatty acid (rxn60357)
Consumed in:
- O2 + Reduced flavin + an ultra-long-chain fatty acid <=> H2O + Flavin + an ultra-long-chain omega-hydroxy fatty acid (rxn57249)